# PIL6 regulon

Organism: Arabidopsis thaliana
Source: PlantRegMap

Targets (274):
- LHY (AT1G01060), Homeodomain-like superfamily protein: ChIP-seq (seedling)
- SPPL4 (AT1G01650), SIGNAL PEPTIDE PEPTIDASE-LIKE 4: ChIP-seq (seedling)
- ADF11 (AT1G01750), actin depolymerizing factor 11: ChIP-seq (seedling)
- AT1G02816, pectinesterase (Protein of unknown function, DUF538): ChIP-seq (seedling)
- ATDUF1 (AT1G03300), agenet domain protein (DOMAIN OF UNKNOWN FUNCTION 724 1): ChIP-seq (seedling)
- DBE1 (AT1G03310), debranching enzyme 1: ChIP-seq (seedling)
- ABCI19 (AT1G03905), P-loop containing nucleoside triphosphate hydrolases superfamily protein: ChIP-seq (seedling)
- VAMP721 (AT1G04750), vesicle-associated membrane protein 721: ChIP-seq (seedling)
- AT1G05860, INO80 complex subunit D-like protein: ChIP-seq (seedling)
- AT1G06120, Fatty acid desaturase family protein: ChIP-seq (seedling)
- HAI2 (AT1G07430), highly ABA-induced PP2C protein 2: ChIP-seq (seedling)
- ftsh10 (AT1G07510), FTSH protease 10: ChIP-seq (seedling)
- ACLA-3 (AT1G09430), ATP-citrate lyase A-3: ChIP-seq (seedling)
- AT1G10090, Early-responsive to dehydration stress protein (ERD4): ChIP-seq (seedling)
- CYP71B2 (AT1G13080), cytochrome P450, family 71, subfamily B, polypeptide 2: ChIP-seq (seedling)
- AT1G14010, emp24/gp25L/p24 family/GOLD family protein: ChIP-seq (seedling)
- AT1G14060, GCK domain-containing protein: ChIP-seq (seedling)
- AT1G14070: ChIP-seq (seedling)
- HMGA (AT1G14900), high mobility group A: ChIP-seq (seedling)
- GAT1_2.1 (AT1G15040), Class I glutamine amidotransferase-like superfamily protein: ChIP-seq (seedling)
- WAKL2 (AT1G16130), wall associated kinase-like 2: ChIP-seq (seedling)
- WAKL4 (AT1G16150), wall associated kinase-like 4: ChIP-seq (seedling)
- UP6 (AT1G16730), uncharacterized protein: ChIP-seq (seedling)
- AT1G16740, Ribosomal protein L20: ChIP-seq (seedling)
- AT1G18940, Nodulin-like / Major Facilitator Superfamily protein: ChIP-seq (seedling)
- RRA3 (AT1G19360), Nucleotide-diphospho-sugar transferase family protein: ChIP-seq (seedling)
- AT1G19400, Erythronate-4-phosphate dehydrogenase family protein: ChIP-seq (seedling)
- AT1G20691, ncRNA: ChIP-seq (seedling)
- HMGB2 (AT1G20693), high mobility group B2: ChIP-seq (seedling)
- AT1G20890, caveolin-1 protein: ChIP-seq (seedling)
- AT1G21380, Target of Myb protein 1: ChIP-seq (seedling)
- AT1G27050, homeobox leucine zipper protein: ChIP-seq (seedling)
- AT1G27100, Actin cross-linking protein: ChIP-seq (seedling)
- WRKY65 (AT1G29280), WRKY DNA-binding protein 65: ChIP-seq (seedling)
- ERD2 (AT1G29330), ER lumen protein retaining receptor family protein: ChIP-seq (seedling)
- PDH-E1 BETA (AT1G30120), pyruvate dehydrogenase E1 beta: ChIP-seq (seedling)
- AT1G30630, Coatomer epsilon subunit: ChIP-seq (seedling)
- AT1G30640, Protein kinase family protein: ChIP-seq (seedling)
- AT1G30757, uncharacterized protein: ChIP-seq (seedling)
- CSLE1 (AT1G55850), cellulose synthase like E1: ChIP-seq (seedling)
- AT1G56165, ncRNA: ChIP-seq (seedling)
- NF-YC2 (AT1G56170), nuclear factor Y, subunit C2: ChIP-seq (seedling)
- CRT1a (AT1G56340), calreticulin 1a: ChIP-seq (seedling)
- AT1G61640, Protein kinase superfamily protein: ChIP-seq (seedling)
- ENODL8 (AT1G64640), early nodulin-like protein 8: ChIP-seq (seedling)
- MGL (AT1G64660), methionine gamma-lyase: ChIP-seq (seedling)
- MIR163 (AT1G66725), ncRNA: ChIP-seq (seedling)
- AT1G67050, membrane-associated kinase regulator: ChIP-seq (seedling)
- LOX6 (AT1G67560), PLAT/LH2 domain-containing lipoxygenase family protein: ChIP-seq (seedling)
- CRK3 (AT1G70530), cysteine-rich RLK (RECEPTOR-like protein kinase) 3: ChIP-seq (seedling)
- AT1G70600, Ribosomal protein L18e/L15 superfamily protein: ChIP-seq (seedling)
- AT1G72510, DUF1677 family protein (DUF1677): ChIP-seq (seedling)
- AT1G73970, obscurin-like protein: ChIP-seq (seedling)
- AT1G74510, Galactose oxidase/kelch repeat superfamily protein: ChIP-seq (seedling)
- TRZ1 (AT1G74700), tRNAse Z1: ChIP-seq (seedling)
- AT1G76820, eukaryotic translation initiation factor 2 (eIF-2) family protein: ChIP-seq (seedling)
- AT1G77480, Eukaryotic aspartyl protease family protein: ChIP-seq (seedling)
- UGT85A4 (AT1G78270), UDP-glucosyl transferase 85A4: ChIP-seq (seedling)
- OCT5 (AT1G79410), organic cation/carnitine transporter5: ChIP-seq (seedling)
- IDD4 (AT2G02080), indeterminate(ID)-domain 4: ChIP-seq (seedling)
- UGT73B4 (AT2G15490), UDP-glycosyltransferase 73B4: ChIP-seq (seedling)
- MUR3 (AT2G20370), Exostosin family protein: ChIP-seq (seedling)
- AT2G20515, pollen Ole e I family allergen protein: ChIP-seq (seedling)
- AT2G20562, taximin: ChIP-seq (seedling)
- AT2G20950, phospholipase-like protein (PEARLI 4) family protein: ChIP-seq (seedling)
- MCM10 (AT2G20980), minichromosome maintenance 10: ChIP-seq (seedling)
- AT2G22080, uncharacterized protein: ChIP-seq (seedling)
- bZIP6 (AT2G22850), basic leucine-zipper 6: ChIP-seq (seedling)
- GH3.3 (AT2G23170), Auxin-responsive GH3 family protein: ChIP-seq (seedling)
- AT2G23690, HTH-type transcriptional regulator: ChIP-seq (seedling)
- AT2G25625, histone deacetylase-like protein: ChIP-seq (seedling)
- HSFA2 (AT2G26150), heat shock transcription factor A2: ChIP-seq (seedling)
- HDT4 (AT2G27840), histone deacetylase-related / HD-like protein: ChIP-seq (seedling)
- PLL4 (AT2G28890), poltergeist like 4: ChIP-seq (seedling)
- GSTU1 (AT2G29490), glutathione S-transferase TAU 1: ChIP-seq (seedling)
- AT2G29510, hypothetical protein (DUF3527): ChIP-seq (seedling)
- TUB7 (AT2G29550), tubulin beta-7 chain: ChIP-seq (seedling)
- ENOC (AT2G29560), cytosolic enolase: ChIP-seq (seedling)
- C4H (AT2G30490), cinnamate-4-hydroxylase: ChIP-seq (seedling)
- AT2G30930, uncharacterized protein: ChIP-seq (seedling)
- AT2G32415, Polynucleotidyl transferase, ribonuclease H fold protein with HRDC domain-containing protein: ChIP-seq (seedling)
- AT2G34930, disease resistance family protein / LRR family protein: ChIP-seq (seedling)
- EDA12 (AT2G35950), embryo sac development arrest 12: ChIP-seq (seedling)
- YLS9 (AT2G35980), Late embryogenesis abundant (LEA) hydroxyproline-rich glycoprotein family: ChIP-seq (seedling)
- AT2G36950, Heavy metal transport/detoxification superfamily protein: ChIP-seq (seedling)
- ZAT11 (AT2G37430), C2H2 and C2HC zinc fingers superfamily protein: ChIP-seq (seedling)
- AT2G38800, Plant calmodulin-binding protein-like protein: ChIP-seq (seedling)
- AT2G38820, DNA-directed RNA polymerase subunit beta-beta protein, putative (DUF506): ChIP-seq (seedling)
- AT2G40113, Pollen Ole e 1 allergen and extensin family protein: ChIP-seq (seedling)
- NTRC (AT2G41680), NADPH-dependent thioredoxin reductase C: ChIP-seq (seedling)
- AT2G42190, rho GTPase-activating gacO-like protein: ChIP-seq (seedling)
- CSY3 (AT2G42790), citrate synthase 3: ChIP-seq (seedling)
- ARL (AT2G44080), ARGOS-like protein: ChIP-seq (seedling)
- AT2G44370, Cysteine/Histidine-rich C1 domain family protein: ChIP-seq (seedling)
- PRR9 (AT2G46790), pseudo-response regulator 9: ChIP-seq (seedling)
- AT2G48020, Major facilitator superfamily protein: ChIP-seq (seedling)
- AT3G01360, plant viral-response family protein (DUF716): ChIP-seq (seedling)
- CFM2 (AT3G01370), CRM family member 2: ChIP-seq (seedling)
- AT3G03210, Pmr5/Cas1p GDSL/SGNH-like acyl-esterase family protein: ChIP-seq (seedling)
- AT3G03790, ankyrin repeat family protein / regulator of chromosome condensation (RCC1) family protein: ChIP-seq (seedling)
- SAC3B (AT3G06290), SAC3/GANP/Nin1/mts3/eIF-3 p25 family: ChIP-seq (seedling)
- MEE32 (AT3G06350), dehydroquinate dehydratase, putative / shikimate dehydrogenase: ChIP-seq (seedling)
- TH9 (AT3G08710), thioredoxin H-type 9: ChIP-seq (seedling)
- AT3G08890, hypothetical protein (Protein of unknown function, DUF538): ChIP-seq (seedling)
- AT3G09690, alpha/beta-Hydrolases superfamily protein: ChIP-seq (seedling)
- AT3G09720, P-loop containing nucleoside triphosphate hydrolases superfamily protein: ChIP-seq (seedling)
- MSD1 (AT3G10920), manganese superoxide dismutase 1: ChIP-seq (seedling)
- AT3G11770, Polynucleotidyl transferase, ribonuclease H-like superfamily protein: ChIP-seq (seedling)
- AT3G12130, KH domain-containing protein / zinc finger (CCCH type) family protein: ChIP-seq (seedling)
- scpl16 (AT3G12220), serine carboxypeptidase-like 16: ChIP-seq (seedling)
- AT3G12290, Amino acid dehydrogenase family protein: ChIP-seq (seedling)
- ALIS1 (AT3G12740), ALA-interacting subunit 1: ChIP-seq (seedling)
- VCS (AT3G13300), Transducin/WD40 repeat-like superfamily protein: ChIP-seq (seedling)
- PRA8 (AT3G13720), PRA1 (Prenylated rab acceptor) family protein: ChIP-seq (seedling)
- CYP72A8 (AT3G14620), cytochrome P450, family 72, subfamily A, polypeptide 8: ChIP-seq (seedling)
- AT3G15356, Legume lectin family protein: ChIP-seq (seedling)
- IAA19 (AT3G15540), indole-3-acetic acid inducible 19: ChIP-seq (seedling)
- CES101 (AT3G16030), lectin protein kinase family protein: ChIP-seq (seedling)
- TOC120 (AT3G16620), translocon outer complex protein 120: ChIP-seq (seedling)
- AT3G17020, Adenine nucleotide alpha hydrolases-like superfamily protein: ChIP-seq (seedling)
- TAS3 (AT3G17185), ncRNA: ChIP-seq (seedling)
- JAZ3 (AT3G17860), jasmonate-zim-domain protein 3: ChIP-seq (seedling)
- AT3G19390, Granulin repeat cysteine protease family protein: ChIP-seq (seedling)
- AT3G19540, glutamyl-tRNA (Gln) amidotransferase subunit A (DUF620): ChIP-seq (seedling)
- AT3G19790, uncharacterized protein: ChIP-seq (seedling)
- AOX1A (AT3G22370), alternative oxidase 1A: ChIP-seq (seedling)
- GFAT (AT3G24090), putative glucosamine-fructose-6-phosphate aminotransferase: ChIP-seq (seedling)
- EIF4B1 (AT3G26400), eukaryotic translation initiation factor 4B1: ChIP-seq (seedling)
- AT3G26910, hydroxyproline-rich glycoprotein family protein: ChIP-seq (seedling)
- LHCB2.3 (AT3G27690), photosystem II light harvesting complex protein 2.3: ChIP-seq (seedling)
- AT3G45230, hydroxyproline-rich glycoprotein family protein: ChIP-seq (seedling)
- AT3G45730, uncharacterized protein: ChIP-seq (seedling)
- TRFL1 (AT3G46590), TRF-like 1: ChIP-seq (seedling)
- AT3G46700, UDP-Glycosyltransferase superfamily protein: ChIP-seq (seedling)
- AT3G49810, ARM repeat superfamily protein: ChIP-seq (seedling)
- MYB77 (AT3G50060), myb domain protein 77: ChIP-seq (seedling)
- HMGB1 (AT3G51880), high mobility group B1: ChIP-seq (seedling)
- BZIP61 (AT3G58120), Basic-leucine zipper (bZIP) transcription factor family protein: ChIP-seq (seedling)
- AT3G60960, Tetratricopeptide repeat (TPR)-like superfamily protein: ChIP-seq (seedling)
- AT3G61410, U-box kinase family protein: ChIP-seq (seedling)
- BRH1 (AT3G61460), brassinosteroid-responsive RING-H2: ChIP-seq (seedling)
- SDG14 (AT3G61740), SET domain protein 14: ChIP-seq (seedling)
- AT3G63340, kinase superfamily protein: ChIP-seq (seedling)
- RLK4 (AT4G00340), receptor-like protein kinase 4: ChIP-seq (seedling)
- LIF2 (AT4G00830), RNA-binding (RRM/RBD/RNP motifs) family protein: ChIP-seq (seedling)
- PYL7 (AT4G01026), PYR1-like 7: ChIP-seq (seedling)
- RGXT2 (AT4G01750), rhamnogalacturonan xylosyltransferase 2: ChIP-seq (seedling)
- AT4G02540, Cysteine/Histidine-rich C1 domain family protein: ChIP-seq (seedling)
- GSL1 (AT4G04970), glucan synthase-like 1: ChIP-seq (seedling)
- MPK5 (AT4G11330), MAP kinase 5: ChIP-seq (seedling)
- AT4G11970, YTH family protein: ChIP-seq (seedling)
- AT4G12115, tRNA-Lys: ChIP-seq (seedling)
- J20 (AT4G13830), DNAJ-like 20: ChIP-seq (seedling)
- ATG8F (AT4G16520), Ubiquitin-like superfamily protein: ChIP-seq (seedling)
- GOX3 (AT4G18360), Aldolase-type TIM barrel family protein: ChIP-seq (seedling)
- DEG5 (AT4G18370), DEGP protease 5: ChIP-seq (seedling)
- RABA1d (AT4G18800), RAB GTPase homolog A1D: ChIP-seq (seedling)
- SPHK2 (AT4G21534), Diacylglycerol kinase family protein: ChIP-seq (seedling)
- AT4G22350, Ubiquitin C-terminal hydrolases superfamily protein: ChIP-seq (seedling)
- AT4G22360, SWIB complex BAF60b domain-containing protein: ChIP-seq (seedling)
- WRKY53 (AT4G23810), WRKY family transcription factor: ChIP-seq (seedling)
- PMSR4 (AT4G25130), peptide met sulfoxide reductase 4: ChIP-seq (seedling)
- OLEO1 (AT4G25140), oleosin 1: ChIP-seq (seedling)
- AT4G26380, Cysteine/Histidine-rich C1 domain family protein: ChIP-seq (seedling)
- AT4G28260, acyl-UDP-N-acetylglucosamine O-acyltransferase: ChIP-seq (seedling)
- AT4G32480, sugar phosphate exchanger, putative (DUF506): ChIP-seq (seedling)
- AT4G33467, uncharacterized protein: ChIP-seq (seedling)
- AT4G33700, CBS domain protein (DUF21): ChIP-seq (seedling)
- AT4G34180, Cyclase family protein: ChIP-seq (seedling)
- AT4G34790, SAUR-like auxin-responsive protein family: ChIP-seq (seedling)
- AT4G35985, Senescence/dehydration-associated protein-like protein: ChIP-seq (seedling)
- AT4G37550, Acetamidase/Formamidase family protein: ChIP-seq (seedling)
- AT4G38840, SAUR-like auxin-responsive protein family: ChIP-seq (seedling)
- AT4G40040, Histone superfamily protein: ChIP-seq (seedling)
- AT4G40042, Microsomal signal peptidase 12 kDa subunit (SPC12): ChIP-seq (seedling)
- AT5G01720, RNI-like superfamily protein: ChIP-seq (seedling)
- NAK (AT5G02290), Protein kinase superfamily protein: ChIP-seq (seedling)
- IMPA-9 (AT5G03070), importin alpha isoform 9: ChIP-seq (seedling)
- LPPgamma (AT5G03080), Phosphatidic acid phosphatase (PAP2) family protein: ChIP-seq (seedling)
- AT5G03360, cysteine/histidine-rich C1 domain protein: ChIP-seq (seedling)
- AT5G04710, Zn-dependent exopeptidases superfamily protein: ChIP-seq (seedling)
- AT5G05140, Transcription elongation factor (TFIIS) family protein: ChIP-seq (seedling)
- AT5G06570, alpha/beta-Hydrolases superfamily protein: ChIP-seq (seedling)
- AT5G08075, tRNA-Ala: ChIP-seq (seedling)
- SYP132 (AT5G08080), syntaxin of plants 132: ChIP-seq (seedling)
- AT5G08139, RING/U-box superfamily protein: ChIP-seq (seedling)
- ACT7 (AT5G09810), actin 7: ChIP-seq (seedling)
- AT5G11140, phospholipase-like protein (PEARLI 4) family protein: ChIP-seq (seedling)
- HY5 (AT5G11260), Basic-leucine zipper (bZIP) transcription factor family protein: ChIP-seq (seedling)
- DiT1 (AT5G12860), dicarboxylate transporter 1: ChIP-seq (seedling)
- SFC (AT5G13300), ARF GTPase-activating protein: ChIP-seq (seedling)
- AT5G14011: ChIP-seq (seedling)
- DND1 (AT5G15410), Cyclic nucleotide-regulated ion channel family protein: ChIP-seq (seedling)
- AT5G16200, 50S ribosomal protein-like protein: ChIP-seq (seedling)
- AT5G18630, alpha/beta-Hydrolases superfamily protein: ChIP-seq (seedling)
- AT5G19120, Eukaryotic aspartyl protease family protein: ChIP-seq (seedling)
- AT5G19290, alpha/beta-Hydrolases superfamily protein: ChIP-seq (seedling)
- AT5G19930, integral membrane protein (Protein of unknown function DUF92, transmembrane): ChIP-seq (seedling)
- AT5G19940, Plastid-lipid associated protein PAP / fibrillin family protein: ChIP-seq (seedling)
- AT5G23340, RNI-like superfamily protein: ChIP-seq (seedling)
- AT5G24810, ABC1 family protein: ChIP-seq (seedling)
- EBF2 (AT5G25350), EIN3-binding F box protein 2: ChIP-seq (seedling)
- HTA7 (AT5G27670), histone H2A 7: ChIP-seq (seedling)
- AT5G39580, Peroxidase superfamily protein: ChIP-seq (seedling)
- SIP1 (AT5G40390), seed imbibition 1: ChIP-seq (seedling)
- CAD1 (AT5G44070), cinnamyl-alcohol dehydrogenase: ChIP-seq (seedling)
- MIR168b (AT5G45307), ncRNA: ChIP-seq (seedling)
- AT5G45410, zinc finger B-box protein: ChIP-seq (seedling)
- AT5G47660, Homeodomain-like superfamily protein: ChIP-seq (seedling)
- HCT (AT5G48930), hydroxycinnamoyl-CoA shikimate/quinate hydroxycinnamoyl transferase: ChIP-seq (seedling)
- AT5G51840, junctophilin-like protein: ChIP-seq (seedling)
- AT5G52980, ER-based factor for assembly of V-ATPase: ChIP-seq (seedling)
- ARP8 (AT5G56180), actin-related protein 8: ChIP-seq (seedling)
- ATCRT1 (AT5G56340), RING/U-box superfamily protein: ChIP-seq (seedling)
- AT5G59540, 2-oxoglutarate (2OG) and Fe(II)-dependent oxygenase superfamily protein: ChIP-seq (seedling)
- AT5G59732, ncRNA: ChIP-seq (seedling)
- HTB4 (AT5G59910), Histone superfamily protein: ChIP-seq (seedling)
- CNX1 (AT5G61790), calnexin 1: ChIP-seq (seedling)
- DGK2 (AT5G63770), diacylglycerol kinase 2: ChIP-seq (seedling)
- AT5G64170, dentin sialophosphoprotein-like protein: ChIP-seq (seedling)
- AT5G64180, tropomyosin: ChIP-seq (seedling)
- GCH (AT5G64300), GTP cyclohydrolase II: ChIP-seq (seedling)
- WRKY51 (AT5G64810), WRKY DNA-binding protein 51: ChIP-seq (seedling)
- AT5G65990, Transmembrane amino acid transporter family protein: ChIP-seq (seedling)
- ATRAD17 (AT5G66130), RADIATION SENSITIVE 17: ChIP-seq (seedling)
- AT5G66755, tRNA-Glu: ChIP-seq (seedling)
- SDH1-1 (AT5G66760), succinate dehydrogenase 1-1: ChIP-seq (seedling)
- AT5G66910, Disease resistance protein (CC-NBS-LRR class) family: ChIP-seq (seedling)
- ABA1 (AT5G67030), zeaxanthin epoxidase (ZEP) (ABA1): ChIP-seq (seedling)
- IRX14-L (AT5G67230), Nucleotide-diphospho-sugar transferases superfamily protein: ChIP-seq (seedling)
- SKIP2 (AT5G67250), SKP1/ASK1-interacting protein 2: ChIP-seq (seedling)
- AT5G67385, Phototropic-responsive NPH3 family protein: ChIP-seq (seedling)
- PRXCA (AT3G49110), peroxidase CA: ChIP-seq (seedling), FunTFBS, motif, motif_DGF (seedling)
- AT2G01810, RING/FYVE/PHD zinc finger superfamily protein: ChIP-seq (seedling), motif
- AT3G60897: ChIP-seq (seedling), motif, motif_CE, motif_DGF (root non hair)
- AT1G27330, Ribosome associated membrane protein RAMP4: ChIP-seq (seedling), motif, motif_CE, motif_DGF (seed coat)
- AT1G71080, RNA polymerase II transcription elongation factor: ChIP-seq (seedling), motif, motif_CE, motif_DGF (seed coat)
- AT1G71090, Auxin efflux carrier family protein: ChIP-seq (seedling), motif, motif_CE, motif_DGF (seed coat)
- AT2G47790, Transducin/WD40 repeat-like superfamily protein: ChIP-seq (seedling), motif, motif_CE, motif_DGF (seed coat)
- NF-YA9 (AT3G20910), nuclear factor Y, subunit A9: ChIP-seq (seedling), motif, motif_CE, motif_DGF (seed coat)
- AT3G50860, Clathrin adaptor complex small chain family protein: ChIP-seq (seedling), motif, motif_CE, motif_DGF (seed coat)
- AT3G66652, fip1 motif-containing protein: ChIP-seq (seedling), motif, motif_CE, motif_DGF (seed coat)
- CBF2 (AT4G25470), C-repeat/DRE binding factor 2: ChIP-seq (seedling), motif, motif_CE, motif_DGF (seed coat)
- XBAT33 (AT5G07270), uncharacterized protein: ChIP-seq (seedling), motif, motif_CE, motif_DGF (seed coat)
- AT5G13770, Pentatricopeptide repeat (PPR-like) superfamily protein: ChIP-seq (seedling), motif, motif_CE, motif_DGF (seed coat)
- BI1 (AT5G47120), BAX inhibitor 1: ChIP-seq (seedling), motif, motif_CE, motif_DGF (seed coat)
- BETA-OHASE 2 (AT5G52570), beta-carotene hydroxylase 2: ChIP-seq (seedling), motif, motif_CE, motif_DGF (seed coat)
- NET4A (AT5G58320), Kinase interacting (KIP1-like) family protein: ChIP-seq (seedling), motif, motif_CE, motif_DGF (seed coat)
- AT1G02990, uncharacterized protein: ChIP-seq (seedling), motif, motif_CE, motif_DGF (seedling)
- GolS3 (AT1G09350), galactinol synthase 3: ChIP-seq (seedling), motif, motif_CE, motif_DGF (seedling)
- RTFL17 (AT1G13245), ROTUNDIFOLIA like 17: ChIP-seq (seedling), motif, motif_CE, motif_DGF (seedling)
- MSL3 (AT1G58200), MSCS-like 3: ChIP-seq (seedling), motif, motif_CE, motif_DGF (seedling)
- AT1G75200, flavodoxin family protein / radical SAM domain-containing protein: ChIP-seq (seedling), motif, motif_CE, motif_DGF (seedling)
- VHA-A (AT1G78900), vacuolar ATP synthase subunit A: ChIP-seq (seedling), motif, motif_CE, motif_DGF (seedling)
- TOM3 (AT2G02180), tobamovirus multiplication protein 3: ChIP-seq (seedling), motif, motif_CE, motif_DGF (seedling)
- XLG1 (AT2G23460), extra-large G-protein 1: ChIP-seq (seedling), motif, motif_CE, motif_DGF (seedling)
- HSFA1E (AT3G02990), heat shock transcription factor A1E: ChIP-seq (seedling), motif, motif_CE, motif_DGF (seedling)
- INVH (AT3G05820), invertase H: ChIP-seq (seedling), motif, motif_CE, motif_DGF (seedling)
- ATERDJ3B (AT3G62600), DNAJ heat shock family protein: ChIP-seq (seedling), motif, motif_CE, motif_DGF (seedling)
- TPC1 (AT4G03560), two-pore channel 1: ChIP-seq (seedling), motif, motif_CE, motif_DGF (seedling)
- AT5G55830, Concanavalin A-like lectin protein kinase family protein: ChIP-seq (seedling), motif, motif_CE, motif_DGF (seedling)
- ALDH5F1 (AT1G79440), aldehyde dehydrogenase 5F1: ChIP-seq (seedling), motif, motif_DGF (seed coat)
- ALIS5 (AT1G79450), ALA-interacting subunit 5: ChIP-seq (seedling), motif, motif_DGF (seed coat)
- AT3G05130, paramyosin-like protein: ChIP-seq (seedling), motif, motif_DGF (seed coat)
- TDR1 (AT3G23230), Integrase-type DNA-binding superfamily protein: ChIP-seq (seedling), motif, motif_DGF (seed coat)
- AT3G52110, interferon-activable protein: ChIP-seq (seedling), motif, motif_DGF (seed coat)
- PUX4 (AT4G04210), plant UBX domain containing protein 4: ChIP-seq (seedling), motif, motif_DGF (seed coat)
- AT4G36600, Late embryogenesis abundant (LEA) protein: ChIP-seq (seedling), motif, motif_DGF (seed coat)
- AT5G10745, uncharacterized protein: ChIP-seq (seedling), motif, motif_DGF (seed coat)
- PDC2 (AT5G54960), pyruvate decarboxylase-2: ChIP-seq (seedling), motif, motif_DGF (seed coat)
- AT5G54970, uncharacterized protein: ChIP-seq (seedling), motif, motif_DGF (seed coat)
- CYSD1 (AT3G04940), cysteine synthase D1: ChIP-seq (seedling), motif, motif_DGF (seedling)
- AT3G47540, Chitinase family protein: ChIP-seq (seedling), motif, motif_DGF (seedling)
- DDB2 (AT5G58760), damaged DNA binding 2: ChIP-seq (seedling), motif, motif_DGF (seedling)

Regulator gene: AT3G59060, phytochrome interacting factor 3-like 6
